2-amino-4-[3-(2-amino-2-carboxylatoethyl)-6-oxocyclohexa-1,4-dien-1-yl]pentanedioate (cpd23264) in ModelSEED biochemistry

formula C14H17N2O7, charge -1, mass 326.0; SMILES [NH3+]C(Cc1ccc(O)c(C(CC([NH3+])C(=O)[O-])C(=O)[O-])c1)C(=O)[O-]; InChIKey UEPMVCTWIQPSTP-UHFFFAOYSA-M

MetaCyc CPD-12136

Consumed in:
- 2-amino-4-[3-(2-amino-2-carboxylatoethyl)-6-oxocyclohexa-1,4-dien-1-yl]pentanedioate => 2-amino-4-[5-(2-amino-2-carboxylatoethyl)-2-hydroxyphenyl]pentanedioate (rxn21463)
- 2-amino-4-[3-(2-amino-2-carboxylatoethyl)-6-oxocyclohexa-1,4-dien-1-yl]pentanedioate => H2O + H+ + 6-(2-amino-2-carboxylatoethyl)-1,2,3,4-tetrahydroquinoline-2,4-dicarboxylate (rxn21464)